ODF2 (Homo sapiens): relations recorded in PhosphoSitePlus

ODF2 has its phosphorylation controlled by CDK1 [PMID 19386263].